Plcd4 (MGI:MGI:107469)
Organism: Mus musculus
Type: Gene Ontology causal activity model

Annotated activities:
- Plcd4 has C-type glycerophospholipase activity [PMID 2033248]
- Plcd4 acts causally upstream of or within acrosome reaction [PMID 11340203]
- Plcd4 acts causally upstream of or within signal transduction [PMID 11340203]
- Plcd4 acts causally upstream of or within phosphatidylinositol metabolic process [PMID 11340203]
Other statements:
- Plcd4 (located in intracellular anatomical structure) [PMID 2033248]